Ligand: lovastatin
Type: natural product, approved drug

Targets:
1. hydroxymethylglutaryl-CoA reductase [Hmgcr] (inhibitor, competitive; pIC50 8.5; rat; PMID 8246234)
2. hydroxymethylglutaryl-CoA reductase [Hmgcr] (inhibitor, competitive; pIC50 8.1; rat; PMID 1656041)
3. hydroxymethylglutaryl-CoA reductase [Hmgcr] (inhibitor, competitive; pIC50 7.5; rat; PMID 1992138)
4. hydroxymethylglutaryl-CoA reductase [Hmgcr] (inhibitor, competitive; pIC50 8.0; rat)
5. hydroxymethylglutaryl-CoA reductase [HMGCR] (inhibitor, competitive; pIC50 7.7; human; PMID 1597859)
6. hydroxymethylglutaryl-CoA reductase [Hmgcr] (inhibitor, competitive; pIC50 6.3; rat)
7. hydroxymethylglutaryl-CoA reductase [Hmgcr] (inhibitor, competitive; pIC50 6.8; rat)
8. hydroxymethylglutaryl-CoA reductase [Hmgcr] (inhibitor, competitive; pIC50 8.1; rat; PMID 2153213)
9. hydroxymethylglutaryl-CoA reductase [Hmgcr] (inhibitor, competitive; pIC50 7.6; mouse)
10. hydroxymethylglutaryl-CoA reductase [HMGCR] (inhibitor, competitive; pIC50 7.3; human; PMID 2153213)
11. hydroxymethylglutaryl-CoA reductase [HMGCR] (inhibitor, competitive; pKi 9.2; human; PMID 6933445)
12. Pregnane X receptor [NR1I2] (agonist, full agonist, selective; pEC50 5.3-6.0; human; PMID 9727070)